Utilization of fructose

Organism: Bacillus subtilis 168
Source: SubtiWiki functional category

Genes and their functions:
- fruA (BSU_14400): fructose uptake and phosphorylation
   product: fructose-specific PTS, EIIABC
   EC: 2.7.1.69
   reaction: D-fructose + Nπ-phospho-L-histidyl-[protein] => D-fructose 1-phosphate + L-histidyl-[protein] (according to UniProt)
   localization: cell membrane (homogeneous) [PMID 16479537]
- fruK (BSU_14390): fructose utilization
   product: fructose-1-phosphate kinase
   EC: 2.7.1.56
   reaction: ATP + β-D-fructose 1-phosphate => ADP + β-D-fructose 1,6-bisphosphate + H+ (according to UniProt)
- fruR (BSU_14380): regulation of fructose utilization
   product: transcription repressor
- levD (BSU_27070): fructose uptake and phosphorylation
   product: fructose-specific PTS, EIIA component
   EC: 2.7.1.69
   localization: cytoplasm (according to Swiss-Prot)
- levE (BSU_27060): fructose uptake and phosphorylation, control of levR activity
   product: fructose-specific PTS, EII component
   EC: 2.7.1.69
   reaction: D-fructose + Nπ-phospho-L-histidyl-[protein] => D-fructose 1-phosphate + L-histidyl-[protein] (according to UniProt)
   localization: cytoplasm [PMID 2117666]
- levF (BSU_27050): fructose uptake and phosphorylation
   product: fructose-specific PTS, EIIC component
   localization: cell membrane (according to UniProt)
- levG (BSU_27040): fructose uptake and phosphorylation
   product: fructose-specific fructose-specific PTS, EIID component
   localization: cell membrane (according to UniProt)
- levR (BSU_27080): regulation of levan and fructose utilization
   product: transcriptional activator, PRD-type (for sigL-dependent promoter)
   reaction: binding to the upstream activating sequence in front of the levD gene results in activation of transcription of the levD-levE-levF-levG-sacC operon, bining occurs in the presence of fructose
   modification: phosphorylation (His503, His582, His866) (according to Swiss-Prot)
   localization: cytoplasm (according to Swiss-Prot)

Parent categories: Metabolism > Carbon metabolism > Utilization of specific carbon sources
